OptFlux repository model iVS941: Cofactor and Prosthetic Group Biosynthesis, Porphyrin and Chlorophyll Metabolism
Organism: Methanosarcina acetivorans C2A
1 reaction and 8 genes.
The model file names no subsystems; reactions are grouped by the subsystem or pathway that their identifiers have in BiGG, VMH, KEGG or MetaCyc, so a group may be only a fragment of its pathway.

1. cobaltochelatase (COCHL), EC 6.6.1.2
   ATP + Co2 + H2O + Hydrogenobyrinate a c diamide -> ADP + Cob II yrinate a c diamide + 2 H + Phosphate  (cytosol)
   Genes: MA_RS01830 or MA_RS01840 or MA_RS02010 or cobN or cobN or MA_RS02030 or cobN or cobN or MA_RS22425 or MA_RS23120 or MA_RS24220